# PP2A-AKT signaling pathway
KEGG network element N00355, Homo sapiens
Type: Reference

Definition
PP2A -| AKT

Steps
1. PP2A ((PPP2CA, PPP2CB)+(PPP2R1A, PPP2R1B)+(PPP2R2A, PPP2R2B, PPP2R2C, PPP2R2D, PPP2R3A, PPP2R3B, PPP2R3C, PPP2R5A, PPP2R5B, PPP2R5C, PPP2R5D, PPP2R5E)) inhibits AKT (AKT1, AKT2, AKT3).

Genes
* PPP2CA; protein phosphatase 2 catalytic subunit alpha (GeneID 5515)
* PPP2CB; protein phosphatase 2 catalytic subunit beta (GeneID 5516)
* PPP2R1A; protein phosphatase 2 scaffold subunit Aalpha (GeneID 5518)
* PPP2R1B; protein phosphatase 2 scaffold subunit Abeta (GeneID 5519)
* PPP2R2A; protein phosphatase 2 regulatory subunit Balpha (GeneID 5520)
* PPP2R2B; protein phosphatase 2 regulatory subunit Bbeta (GeneID 5521)
* PPP2R2C; protein phosphatase 2 regulatory subunit Bgamma (GeneID 5522)
* PPP2R2D; protein phosphatase 2 regulatory subunit Bdelta (GeneID 55844)
* PPP2R3A; protein phosphatase 2 regulatory subunit B''alpha (GeneID 5523)
* PPP2R3B; protein phosphatase 2 regulatory subunit B''beta (GeneID 28227)
* PPP2R3C; protein phosphatase 2 regulatory subunit B''gamma (GeneID 55012)
* PPP2R5A; protein phosphatase 2 regulatory subunit B'alpha (GeneID 5525)
* PPP2R5B; protein phosphatase 2 regulatory subunit B'beta (GeneID 5526)
* PPP2R5C; protein phosphatase 2 regulatory subunit B'gamma (GeneID 5527)
* PPP2R5D; protein phosphatase 2 regulatory subunit B'delta (GeneID 5528)
* PPP2R5E; protein phosphatase 2 regulatory subunit B'epsilon (GeneID 5529)
* AKT1; AKT serine/threonine kinase 1 (GeneID 207)
* AKT2; AKT serine/threonine kinase 2 (GeneID 208)
* AKT3; AKT serine/threonine kinase 3 (GeneID 10000)

Network maps
* PI3K signaling (nt06530)
* Human papillomavirus (HPV) (nt06166)

Pathways
* PI3K-Akt signaling pathway (hsa04151)

References
* Li L et al. Caveolin-1 maintains activated Akt in prostate cancer cells through scaffolding domain binding site interactions with and inhibition of serine/threonine protein  phosphatases PP1 and PP2A. Mol Cell Biol 23:9389-404 (2003) doi:10.1128/MCB.23.24.9389-9404.2003
* Ciccone M et al. From the Biology of PP2A to the PADs for Therapy of Hematologic Malignancies. Front Oncol 5:21 (2015) doi:10.3389/fonc.2015.00021
* Seshacharyulu P et al. Phosphatase: PP2A structural importance, regulation and its aberrant expression in cancer. Cancer Lett 335:9-18 (2013) doi:10.1016/j.canlet.2013.02.036
* Sangodkar J et al. All roads lead to PP2A: exploiting the therapeutic potential of this phosphatase. FEBS J 283:1004-24 (2016) doi:10.1111/febs.13573
